Curated chemical-gene interactions, Comparative Toxicogenomics Database
Organism: Danio rerio

Effects on cell and tissue processes:
- the compound results in decreased angiogenesis, in Embryo, Nonmammalian, Blood Vessels (PMID 35830948)
- the compound results in decreased angiogenesis, in Embryo, Nonmammalian, Intestines, Blood Vessels (PMID 35830948)
- the compound results in decreased angiogenesis, in Blood Vessels (PMID 39121898)
- the compound affects larval development, in Embryo, Nonmammalian (PMID 37335823)
- the compound results in increased negative regulation of sprouting angiogenesis, in Embryo, Nonmammalian, Somites, Blood Vessels (PMID 38111673)

Compound: Sunitinib (MeSH D000077210)
